An enzyme

The enzyme described above: Transferred to 2.7.11.19
EC 2.7.1.38
Class: Transferases > Transferring phosphorus-containing groups > Phosphotransferases with an alcohol group as acceptor

Comment
- Transferred entry: phosphorylase kinase. Now EC 2.7.11.19, phosphorylase kinase

History
- EC 2.7.1.38 created 1961, deleted 2005
